Pathway figure: Potential pathway of IGFBP-1 in the present review
Paper: IGFBP-1 in cancer: expression, molecular mechanisms, and potential clinical implications. Yi-Wei Lin, et al. Am J Transl Res. 2021;13(3):813-832. PMC8014352, F5
Possible Homo sapiens genes, matched automatically to the figure's text: IGFBP1, IRS1, PTEN, SRC, ZIC2, NR2F1, MTOR, PGR

Caption: Schematic diagram of the potential pathway of IGFBP-1 in the present review. The single and double green headed arrow is activation arrow and red headed arrow is inhibition arrow. IGFBP-1 governs a carcinogenic network involved in the proliferation, adhesion, motility, viability of tumor cells.
